Organism: Homo sapiens

Complexes listed under this subunit:
NR1H4, [this subunit] [PDB; PDB:5q0i]
NR5A2, [this subunit] [PDB; PDB:5unj]
ESRRB, [this subunit] [PDB; PDB:6ln4]
NR5A1, [this subunit] [PDB; PDB:4qk4, PDB:7kht, PDB:4qjr]
ESRRA x2, [this subunit] x2 [PDB; PDB:3d24, PDB:7e2e, PDB:1xb7]
PPARA, [this subunit] [PDB; PDB:6kxy, PDB:8yu8, PDB:8ytl, PDB:8ywv, PDB:8yt6, PDB:6kxx, PDB:8ywu, PDB:8yt9]

Subunit: PPARGC1A